Subunit: NOS3
Organism: Homo sapiens

Complexes listed under this subunit:
1. NOS3 x2 [PDB; PDB:4d1p, PDB:1m9q, PDB:9cw5, PDB:6pou, PDB:5vvb, PDB:7tsk, PDB:6nh3, PDB:7tsp]